RHEA:66200: pentanoyl-CoA + O2 = (2E)-pentenoyl-CoA + H2O2

Left side:
- pentanoyl-CoA [pentanoyl-CoA(4−)]: CHEBI:57389; formula C26H40N7O17P3S, charge -4; SMILES CCCCC(=O)SCCNC(=O)CCNC(=O)[C@H](O)C(C)(C)COP(=O)([O-])OP(=O)([O-])OC[C@H]1O[C@@H](n2cnc3c(N)ncnc32)[C@H](O)[C@@H]1OP(=O)([O-])[O-]
- O2 [dioxygen]: CHEBI:15379; formula O2, charge 0; SMILES O=O
Right side:
- (2E)-pentenoyl-CoA [(2E)-pentenoyl-CoA(4−)]: CHEBI:86160; formula C26H38N7O17P3S, charge -4; SMILES CC/C=C/C(=O)SCCNC(=O)CCNC(=O)[C@H](O)C(C)(C)COP(=O)([O-])OP(=O)([O-])OC[C@H]1O[C@@H](n2cnc3c(N)ncnc32)[C@H](O)[C@@H]1OP(=O)([O-])[O-]
- H2O2 [hydrogen peroxide]: CHEBI:16240; formula H2O2, charge 0; SMILES OO
Reaction SMILES (left to right): CCCCC(=O)SCCNC(=O)CCNC(=O)[C@H](O)C(C)(C)COP(=O)([O-])OP(=O)([O-])OC[C@H]1O[C@@H](N2C=NC3=C2N=CN=C3N)[C@H](O)[C@@H]1OP(=O)([O-])[O-].O=O>>CC/C=C/C(=O)SCCNC(=O)CCNC(=O)[C@H](O)C(C)(C)COP(=O)([O-])OP(=O)([O-])OC[C@H]1O[C@@H](N2C=NC3=C2N=CN=C3N)[C@H](O)[C@@H]1OP(=O)([O-])[O-].[H]OO[H]
Status: approved, chemically balanced.
Gene Ontology function: GO:0120522 short-chain fatty acyl-CoA oxidase activity
Specific form of: a short-chain 2,3-saturated fatty acyl-CoA + O2 = a short-chain (2E)-enoyl-CoA + H2O2 (RHEA:78859)

Enzymes curated in Swiss-Prot (1 proteins, 1 organisms):
- Caenorhabditis elegans: acox-1.1, Acyl-coenzyme A oxidase acox-1.1 (O62140; experimental; PMID:25775534, PMID:27551084)

Literature: PMID:27551084, PMID:25775534
